Pathway figure: The core metabolic pathway of flavonoids (anthocyanins) occurred in Arabidopsis thaliana (Jiang et al
Paper: Molecular cloning and functional characterization of chalcone isomerase from Carthamus tinctorius. Xiuming Liu, et al. AMB Express. 2019;9:132. PMC6704227, F1
Automatic matches of the figure's words to Homo sapiens gene names (unchecked): LYST

Caption: The core metabolic pathway of flavonoids (anthocyanins) occurred in Arabidopsis thaliana (Jiang et al. )
